Pathway figure: Insulin resistance induced inflammation
Paper: Diabetes, obesity, and insulin resistance in COVID-19: molecular interrelationship and therapeutic implications. Andrey Santos, et al. Diabetol Metab Syndr. 2021;13:23. PMC7919999, F5
Automatic matches of the figure's words to Homo sapiens gene names (unchecked): IRS2, PIK3CA, PIK3CG, PIK3R3, PIK3R4, PIK3CB, PIK3CD, PIK3R5, PIK3R6, AKT2, AKT3, AKT1, CCL2

Caption: Insulin resistance induced inflammation. Insulin resistance in adipose tissue induces macrophage infiltration, developing an inflammatory state. In the insulin signaling pathway (IRS-1/2:PI3K:AKT:mTORC2) the MCP1 gene is suppressed by mTORC2 in adipose. In situations of insulin resistance, the downregulation of insulin signaling with reduced activity of mTORC2 will derepress MCP1 and will attract monocytes to adipose tissue, which will be converted into M1 macrophage
